L-ascorbate biosynthesis VII (plants, D-galacturonate pathway) (MetaCyc pathway; reactions matched in BKMS-react)

1. L-galactono-1,4-lactone + H2O = L-galactonate
   enzyme:  (EC 3.1.1); gluconolactonase (EC 3.1.1.17) [Homo sapiens RGN; Mus musculus Rgn]; xylono-1,4-lactonase (EC 3.1.1.68)
   note: natural substrates
   ids: KEGG R07680; MetaCyc RXN-11152; SABIO-RK 12111; BRENDA BS447662
2. L-galactono-1,4-lactone + oxidized c-type cytochrome = L-ascorbate + reduced c-type cytochrome + H+
   enzyme: L-galactonolactone dehydrogenase (EC 1.3.2.3) [Arabidopsis thaliana GLDH]
   note: This enzyme catalyses the final step in the biosynthesis of L-ascorbic acid in higher plants and in nearly all higher animals with the exception of primates and some birds |CITS: [9374475]|. The enzyme is very specific for its substrate L-galactono-1,4-lactone as D-galactono-γ-lactone, D-gulono-γ-lactone, L-gulono-γ-lactone, D-erythronic-γ-lactone, D-xylonic-γ-lactone, L-mannono-γ-lactone, D-galactonate, D-glucuronate and D-gluconate are not substrates |CITS: [9374475]|. FAD, NAD+, NADP+ and O2 (cf. |FRAME: 1.3.3.12-RXN "EC 1.3.3.12, L-galactonolactone oxidase"|) cannot act as electron acceptor |CITS: [9374475]|.; natural substrates, generic, protein
   ids: MetaCyc GALACTONOLACTONE-DEHYDROGENASE-RXN
3. D-galactopyranuronate = aldehydo-D-galacturonate
   enzyme: no enzyme assigned
   note: natural substrates
   ids: MetaCyc RXN-14753
4. L-galactonate + NADP+ = aldehydo-D-galacturonate + NADPH + H+
   enzyme: D-galacturonate reductase (EC 1.1.1.365)
   note: natural substrates
   ids: MetaCyc RXN-11151; BRENDA BR50820
Gene names in square brackets are Swiss-Prot proteins with that EC number.